Subunit: ATR
Organism: Homo sapiens

Complexes listed under this subunit:
- ATR x2 [PDB; PDB:9l40, PDB:9l4b]
- HT_SC_Cluster256: ATR, FANCM [Compleat]
- ATR-ATRIP complex: ATR x2, ATRIP x2 [CORUM, Compleat, ComplexPortal, KEGG-MEDICUS, PDB, SPIKE; PMID 14724280, 14755292, 28036033; PDB:9l4f, PDB:9l43, PDB:9l4c, PDB:9l46, PDB:5yz0, PDB:9l4d, PDB:9l45]